Curated chemical-gene interactions, Comparative Toxicogenomics Database
Organism: Mus musculus

The compound results in decreased phosphorylation of protein:
- Mapk1, Mapk3 (PMID 29384525)

Interactions in context:
- [the compound co-treated with MK 2206] results in increased expression of BID mRNA (PMID 28691888)
- [the compound co-treated with MK 2206] results in increased expression of BID protein modified form (PMID 28691888)
- the compound inhibits the reaction [camostat results in increased expression of CCND1 protein] (PMID 25104499)
- the compound inhibits the reaction [camostat results in increased expression of CCND3 protein] (PMID 25104499)
- the compound inhibits the reaction [camostat results in increased expression of CCNE1 protein] (PMID 25104499)
- the compound inhibits the reaction [camostat results in increased expression of EGR1 mRNA] (PMID 25104499)
- the compound inhibits the reaction [camostat results in increased expression of FOS mRNA] (PMID 25104499)
- [the compound affects the susceptibility to KRAS protein] affects the reaction [NVP-BKM120 results in decreased expression of MKI67 protein] (PMID 24576621)
- the compound inhibits the reaction [camostat results in increased phosphorylation of MAPK1 protein] (PMID 25104499)
- the compound inhibits the reaction [MTOR gene mutant form results in increased phosphorylation of MAPK1 protein] (PMID 29384525)
- the compound inhibits the reaction [camostat results in increased phosphorylation of MAPK3 protein] (PMID 25104499)
- the compound inhibits the reaction [MTOR gene mutant form results in increased phosphorylation of MAPK3 protein] (PMID 29384525)
- the compound inhibits the reaction [camostat results in increased expression of MKI67 protein] (PMID 25104499)
- the compound inhibits the reaction [camostat results in increased expression of PCNA protein] (PMID 25104499)
- the compound inhibits the reaction [Protein Kinase Inhibitors results in increased phosphorylation of and results in decreased activity of PPARG protein] (PMID 26670611)
- SYNGAP1 protein affects the susceptibility to the compound (PMID 29940508)
- [the compound co-treated with MK 2206] results in increased expression of and results in increased phosphorylation of TRP53 protein (PMID 28691888)

Effects on cell and tissue processes:
- the compound inhibits the reaction [camostat results in increased cell population proliferation], in Pancreas (PMID 25104499)
- the compound affects the reaction [KRAS protein affects the reaction [NVP-BKM120 results in decreased cellular metabolic process]], in Colon, Cell Line, Tumor (PMID 24576621)
- the compound inhibits the reaction [camostat results in increased DNA replication], in Pancreas (PMID 25104499)
- the compound promotes the reaction [sapanisertib results in increased negative regulation of cell population proliferation], in Pancreas, Cell Line, Tumor (PMID 29384525)
- the compound results in increased negative regulation of cell population proliferation, in Pancreas, Cell Line, Tumor (PMID 29384525)
- the compound inhibits the reaction [camostat results in increased RNA biosynthetic process], in Pancreas (PMID 25104499)
- the compound inhibits the reaction [camostat results in increased translation], in Pancreas (PMID 25104499)

Compound: mirdametinib (MeSH C506614)
